Text mining of the figure suggests these Homo sapiens genes: FGG, EPHA3, UGT2B15, APOB, ALB, GRPEL2, GRPEL1, MTTP, PARK7, SNCA, CYP2E1, UGT2B10, C9

Caption: Network analysis of key regulatory genes associated with MHFD and Rebamipide treatment. Interaction network of Mttp, Cyp2c6, and Hspa9 node represents an individual gene, highlighting their functional associations. Edges are Co-expression links (39.02%) that connect these genes with lipid metabolism (e.g., Apob, Grpel2) and detoxification pathways (e.g., Cyp3a23/3a1, Ugt2b10). Physical interactions (25.61%) associate Hspa9 with mitochondrial import proteins (Grpel1/2) and ubiquitination (TRIM21). Predicted interactions (21.99%) link the genes to innate immunity and MAPK signaling, supporting their role in oxidative stress adaptation and inflammation resolution
Paper: Rebamipide Reprograms Hepatic Networks to Prevent and Reverse Metabolic-Dysfunction-Associated Steatotic Liver Disease: Multi-Omics Insights and Histological Validation. Hebatallah H. Abo Nahas, et al. Pharmaceuticals (Basel). 2026 Apr;19(4). PMC13119257, F10
Pathway figure: Network analysis of key regulatory genes associated with MHFD and Rebamipide treatment
